Pathway figure: Preclinical Evaluation of Novel Triphenylphosphonium Salts with Broad-Spectrum Activity
Paper: Preclinical Evaluation of Novel Triphenylphosphonium Salts with Broad-Spectrum Activity. Melissa Millard, et al. PLoS One. 2010;5(10):e13131. PMC2949386, F6
Possible Homo sapiens genes, matched automatically to the figure's text: HGF, GRB2, PTK2, PXN, PTPN11, RAF1, CRKL, STAT3, JUN, FOS, PTGS2

Caption: Molecules in green are down-regulated in our microarray results while those in red are up-regulated. Proteins whose phosphorylation level was affected by TP421 treatment are denoted by *.
